Compound: 3-Methoxytyramine-betaxanthin
KEGG compound C17754

Properties
Formula: C18H20N2O6
Exact mass: 360.1321
Mol weight: 360.36

Reactions
3-Methoxytyramine + Betalamic acid <=> 3-Methoxytyramine-betaxanthin + H2O (R08831)

Pathways
Betalain biosynthesis (map00965)

Classification
Phytochemical compounds > Amino acid related compounds > Betalains > Betaxanthins

Cross-references
PubChem: 96024081
NIKKAJI: J1.667.336F
